Cnr2-Grin1-Grin2b complex
Organism: Mus musculus
Source: CORUM 5.0

Subunits:
- Cnr2
- Grin1
- Grin2b